dopamine degradation

Organism: Homo sapiens
Source: HumanCyc 17.1

Identifier: PWY6666-2
Pathway class: Amide, Amidine, Amine, and Polyamine Degradation
Evidence: computational, experimental
References: PMID 15317907

Summary:
The catecholamines dopamine, noradrenaline (norepinephrine), and adrenaline (epinephrine) function as neurotransmitters and hormones. They have important physiological regulatory roles and are involved in the development of many diseases. Their biosynthesis is shown in pathway catecholamine biosynthesis. Although the degradation of endogenous catecholamines has been well studied, many inaccuracies based on early studies still remain in the literature. For example, noradrenaline degradation has been depicted as a series of reactions, including oxidative deamination, that form 3,4-dihydroxymandelate, followed by O-methylation to form vanillylmandelate. However, different and updated pathways are shown in [PMID 15317907] and here. Catecholamines are biosynthesized in both neuronal and non-neuronal cells, including the central nervous system, sympathetic nerves, adrenal medulla, gastrointestinal tract, and kidneys. They have previously been considered to be metabolized after their release from cells. They are now believed to be largely metabolized in the cells in which they are biosynthesized. In addition, intracellular catecholamines stored in vesicles were believed to be released extracellularly only upon stimulation. It is now thought that vesicular catecholamies are in a dynamic equilibrium with the cytoplasm. Outward leakage from vesicles is countered by active transport back into vesicles by monoamine transporters. The small amount of catecholamines remaining in the cytoplasm are a major source of metabolites. Reviewed in [PMID 15317907]. The metabolism of the transient (and toxic) aldehyde intermediate 3,4-dihydroxyphenylacetalcehyde by a dehydrogenase is dependent upon the presence (in noradrenaline and adrenaline) or absence (in dopamine) of the β-hydroxyl group. Its absence in dopamine and 3,4-dihydroxyphenylacetaldehyde favors oxidation by aldehyde dehydrogenase. Its presence on noradrenaline, adrenaline and 3,4-dihydroxyphenylglycolaldehyde favors reduction by aldehyde reductase or aldose reductase. Thus, dopamine is preferentially converted to an acid metabolite, and noradrenaline and adrenaline are preferentially converted to an alcohol metabolite. Reviewed in [PMID 15317907]. Overall, approximately half of the dopamine produced in the body is not converted to noradrenaline and is degraded to inactive metabolites (in [PMID 9360553]) (see catecholamine biosynthesis). The proportion varies as to site, with the brain being a minor source of dopamine metabolites. Dopamine and all of its metabolites are produced in mesenteric organs (gastrointestinal tract, spleen and pancreas). The major end products of dopamine metabolism, homovanillate, 3,4-dihydroxyphenylacetate, and dopamine sulfate are excreted in urine. Free dopamine is also excreted in urine in significant amounts and is thought to be formed from dihydroxyphenylalanine (DOPA) that is removed from circulation by the kidneys (in [PMID 9360553]). The conversion of 3,4-dihydroxyphenylacetaldehyde to 3.4-dihydroxyphenylacetate by NAD-dependent aldehyde dehydrogenase has been shown in rat liver [PMID 7034733]. The O-methylation of 3,4-dihydroxyphenylacetate to form homovanillate is suggested by the use of this substrate by the rat enzyme [PMID 13575440], and the identification of these metabolites in human plasma [PMID 9360553]. 3-Methoxytyramine can potentially be deaminated and oxidized to homovanillate. Most homovanillate is produced in peripheral tissues, with only about 12% produced in brain. Dopamine and its metabolites 3,4-dihydroxyphenylacetate and 3-methoxytyramine can also be conjugated to their respective sulfates in the gastrointestinal tract, an important route for metabolism of dietary biogenic amines and peripherally produced dopamine. These sulfates are excreted in the urine [PMID 9360553, 10404831]. Reviewed in [PMID 15317907].

Reactions in order:
1. H2O + dopamine + oxygen => ammonia + H+ + 3,4-dihydroxyphenylacetaldehyde + hydrogen peroxide (EC 1.4.3.4; RXN6666-4)
   enzyme: dopamine oxidase, encoded by MAOA; cofactors: FAD; inhibited by clorgyline, octylglucoside, (S)-amphetamine, phentermine (competitive), (R)-amphetamine; evidence: experimental, PMID 11812236. Note: Monoamine oxidase catalyzes the oxidation of biologically important amines, including the neurotransmitters dopamine, noradrenaline and serotonin. Eukaryotic mitochondrial monoamine oxidase (MAO) catalyze the oxidative deamination of primary and secondary aromatic amines to imines, with concomitant reduction of oxygen to hydrogen peroxide [PMID 15111100]. It is an outer membrane mitochondrial enzyme comprising of two isoforms, amine oxidase A and monoamine oxidase B, encoded by two different genes located on the X chromosome locus p11.2-11.4 [PMID 2744764]. The two genes comprise of 15 exons with similar exon-intron organization and share about 70% sequence identity at the amino acid level [PMID 2023912][PMID 3387449][PMID 4291912]. Dopamine, tyramine, and tryptamine are common substrates. MAO is a flavo-protein with FAD as a cofactor [PMID 7626622]. While monoamine oxidase A (MAO A) catalyzes the oxidative deamination of biogenic and xenobiotic amines, it preferentially oxidizes biogenic amines such as (R)-noradrenaline, (R)-adrenaline and serotonin. It is irreversibly inactivated by clorgyline an acetylenic inhibitor [PMID 2023912]. Besides the CNS, the enzyme is expressed in heart, liver, stomach, duodenum, blood vessels and kidney. The recombinant enzyme from human liver has been expressed at high level and purified from Komagataella pastoris. The apparent molecular mass was determined by electrospray mass spectrometry [PMID 11812236]. It has also been expressed in Saccharomyces cerevisiae [PMID 2125217]. The crystal structure of the human enzyme was determined and found to be unique in its crystallization and hydrodynamic behavior in solution as a monomer [PMID 16129825]. The cofactor (prosthetic group) FAD is covalently attached [PMID 2125217], reviewed in [PMID 14697876]. Gastrointestinal MAO A metabolizes dietary amines like tyramine present in cheese and wine and prevents from entering the body. The use of some types of anti-depressants which inhibit MAO A give rise to the "cheese reaction", whereby unmetabolized tyramine enters the circulation and induces a significant release of noradrenaline from peripheral adrenergic neurons causing massive hypertension [PMID 16402116]. MAO A promoter-region polymorphism confers a higher risk for ADHD [PMID 12140786]. A point mutation in the eighth exon of the MAOA structural gene, changes a glutamine to a termination codon resulting in complete MAOA deficiency characterized by borderline mental retardation and abnormal behavior, called Brunner syndrome [PMID 8211186].
   enzyme: dopamine deaminase, encoded by MAOB; evidence: experimental, PMID 16402116. Note: Eukaryotic mitochondrial monoamine oxidase (MAO) catalyze the oxidative deamination of primary and secondary aromatic amines to imines, with concomitant reduction of oxygen to hydrogen peroxide [PMID 15111100]. It is an outer membrane mitochondrial enzyme comprising of two isoforms, amine oxidase A and monoamine oxidase B, encoded by two different genes located on the X chromosome locus p11.2-11.4 [PMID 2744764]. The two genes comprise of 15 exons with similar exon-intron organization and share about 70% sequence identity at the amino acid level [PMID 2023912][PMID 3387449][PMID 4291912]. Dopamine, tyramine, and tryptamine are common substrates. MAO is a flavo-protein with FAD as a cofactor [PMID 7626622]. Monoamine oxidase B (MAO B) preferentially oxidizes the arylalkylamines phenylethylamine and benzylamine and is irreversibly inactivated by the inhibitors deprenyl and tranylcypromine [PMID 11753429][PMID 12913124]. Its main role may be the metabolism of exogenous amines to prevent their possible function as pseudo neurotransmitters [PMID 3387449]. The xenobiotic 1-methyl-4-phenyl-1,2,3,6-tetrahydropyridine (MPTP) is oxidized by MAO B in rodents to form a neurotoxin that can cause permanent Parkinsonian symptoms [PMID 6428396]. MAO B is widely expressed in both the CNS (serotonergic neurons and astrocytes) and periphery (platelets and lymphocytes). Low platelet MAO B activity was implicated in bipolar disorders, suicidal behavior and addiction [PMID 11956220]. Abnormal increase in MAO B activity in later life has been implicated in neurodegenerative diseases such as Parkinsons disease, Alzheimers disease and Huntingtons disease. MAO B expression can be induced by protein kinase C activation and MAPK signaling [PMID 11956220]. The native enzyme has been purified from bovine kidney mitochondria [PMID 4822497], rat and human liver mitochondria [PMID 851417] and human platelets [PMID 2297358]. The 1.7 Å resolution crystal structure of the human enzyme has been determined, revealing the enzyme to be dimeric with a C-terminal transmembrane helix from each monomer anchoring the protein to the membrane [PMID 15027868, 15111100, 11753429]. Recombinant human liver monoamine oxidase B has been expressed at high levels and characterized in Komagataella pastoris [PMID 11049757, 11812236].
2. H2O + NAD+ + 3,4-dihydroxyphenylacetaldehyde => 3,4-dihydroxyphenylacetate + 2 H+ + NADH (EC 1.2.1.3; RXN6666-5)
   enzyme: 3,4-dihydroxyphenylacetaldehyde dehydrogenase, encoded by ALDH3A2; located in peroxisomal membrane. Note: Mutations in gene HS01061 encoding fatty aldehyde dehydrogenase are responsible for Sjogren-Larsson syndrome, a rare autosomal recessive neurocutaneous disorder characterized by mental retardation, spasticity and ichthyosis [PMID 10577908, 8528251, 7485163, 7894487]. This fatty aldehyde dehydrogenase was suggested to be involved in the α-oxidation of 3-methyl-branched fatty acids [PMID 9662422]. Later work identified this enzyme as being involved the breakdown of phytol. Fibroblasts derived from Sjogren Larsson syndrome patients were found to be defcient in the conversion of phytol to phytenate, suggesting the involvement of this enzyme in the conversion of phytol to phytenate via phytenal [PMID 15110319]. The gene encoding this enzyme is expressed in a variety of tissues, although the expression level in liver and skeletal muscle was higher than in other tissues [PMID 9070922]. Human cell lines expressing splice variants of the mouse enzyme were studied imunochemically. Variant FALDH-V was detected only in peroxisomal membranes. The remaining variants, including the predominant form FALDH-N, were detected in the endoplasmic reticulum. Metabolomics analysis showed that the FALDH-V variant is the key enzyme in the degradation of phytol and phytanate. However both variants were suggested to protect peroxisomes against oxidative stress [PMID 17510064]. See pathways phytol degradation, fatty acid α-oxidation II and fatty acid α-oxidation III.
3. 3,4-dihydroxyphenylacetate + S-adenosyl-L-methionine => H+ + homovanillate + S-adenosyl-L-homocysteine (EC 2.1.1.6; RXN6666-6)
   enzyme: Catechol O-methyltransferase, encoded by COMT; located in membrane. Note: The enzyme catalyzes the O-methylation and inactivation, of catecholamine neurotransmitters and catechol hormones. It also decreases the biological half-lives of neuroactive drugs, like L-DOPA, alpha-methyl DOPA and isoproterenol. Two alleles are responsible for a three to four-fold difference in enzymatic activity. Low enzyme activity alleles are associated with genetic susceptibility to alcoholism [MIM:103780]. The enzyme has soluble and membrane-bound isoforms. The soluble isoform is produced by alternative transcription initiation at a second promoter [PMID 8055944]. The subunit composition of human membrane-bound catechol O-methyltransferase has not been reported. The relative abundance of these two isoforms differs in different tissues. The highest activities are found in liver and kidney. It is also expressed in brain, placenta, lymphocytes and erthrocytes. The enzyme occurrs in animals, plants and microorganisms. The molecular mass was determined by SDS-PAGE using recombinant enzyme from a Hep G2 cDNA clone transiently expressed in human embryonic kidney 293 cells [PMID 1847521]. Recombinant enzyme has also been expressed in insect Sf9 cells using a baculovirus vector [PMID 7703232].
4. dopamine + S-adenosyl-L-methionine => H+ + 3-methoxytyramine + S-adenosyl-L-homocysteine (EC 2.1.1.6; RXN6666-7)
   enzyme: catechol O-methyltransferase, encoded by COMT; activated by Mg2+; inhibited by Ca2+, tropolone (competitive), 3-methoxytyramine, entacapone (competitive), S-adenosyl-L-homocysteine (competitive), nitecapone (competitive), nordihydroguaiaretate (competitive), tolcapone (competitive); located in membrane; evidence: experimental, PMID 6693904, 7703232, 7082642. Note: Catechol O-methyltransferase catalyzes the transfer of the methyl group from S-adenosyl-L-methionine to one of the hydroxyl groups of a catechol, in the presence of Mg2+. Its physiological function is to inactivate biologically active, or toxic catechols. The membrane-bound isoform has lower Km values for catechol substrates than the soluble form. The Km for dopamine was approximately 100-fold lower for the membrane-bound form than the soluble form. The ratio of the products 3-methoxytyramine to 4-methoxytyramine was 8.8. The enzyme showed both substrate and product inhibition. Triton X-100 inhibited the membrane-bound, but not the soluble form of the enzyme. [PMID 7082642, 6693904, 1847521, 7703232]. The enzyme catalyzes the O-methylation and inactivation, of catecholamine neurotransmitters and catechol hormones. It also decreases the biological half-lives of neuroactive drugs, like L-DOPA, alpha-methyl DOPA and isoproterenol. Two alleles are responsible for a three to four-fold difference in enzymatic activity. Low enzyme activity alleles are associated with genetic susceptibility to alcoholism [MIM:103780]. The enzyme has soluble and membrane-bound isoforms. The soluble isoform is produced by alternative transcription initiation at a second promoter [PMID 8055944]. The subunit composition of human membrane-bound catechol O-methyltransferase has not been reported. The relative abundance of these two isoforms differs in different tissues. The highest activities are found in liver and kidney. It is also expressed in brain, placenta, lymphocytes and erthrocytes. The enzyme occurrs in animals, plants and microorganisms. The molecular mass was determined by SDS-PAGE using recombinant enzyme from a Hep G2 cDNA clone transiently expressed in human embryonic kidney 293 cells [PMID 1847521]. Recombinant enzyme has also been expressed in insect Sf9 cells using a baculovirus vector [PMID 7703232].
5. dopamine + phosphoadenosine-5'-phosphosulfate => adenosine 3',5'-bisphosphate + H+ + dopamine 3-O-sulfate (EC 2.8.2.1; RXN6666-9)
   enzyme: dopamine sulfotransferase, encoded by SULT1A3; inhibited by ATP (competitive), adenosine 3',5'-bisphosphate; evidence: experimental, PMID 3860259. Note: The kinetic constants are for the enzyme purified directly from human brain. Sulfation proceeds in an ordered, bisubstrate reaction mechanism with PAPS as the leading substrate [PMID 3860259]. The enzyme has been reported to undergo substrate inhibition by dopamine [PMID 14871892]. The enzyme also has a unique D-dopa/D-tyrosine-sulfating activity stimulated by Mn2+ [PMID 12424257]. The mammalian sulfotransferases are homodimeric cytosolic enzymes which form the SULT gene superfamily. There are at least ten distinct human SULT forms, of which two are splice variants with the other forms encoded by separate genes [PMID 10720750]. They strongly differ in their tissue distribution and their substrate specificity [PMID 11154739]. Sulfotransferases detoxify and bioactivate a broad spectrum of substrates including hormones, neurotransmitters, drugs and xenobiotics. They utilize the sulfonate donor 3'-phosphoadenylyl-sulfate to sulfoconjugate a variety of molecules. The SULT1 family enzymes sulfoconjugate phenolic compounds, including the phenolic hydroxyl group of iodothyronines. Sulfoconjugation is believed to accelerate the degradation of iodothyronines and may affect their bioavailability in tissues. SULT1A3 prefers endogenous catecholamines as substrates and is highly expressed in the gastrointestinal tract (in [PMID 9855620]). The enzyme has been purified from human brain [PMID 3860259]. The molecular mass of the native dimeric enzyme was determined by a combination of dynamic light scattering, and sedimentation equilibrium experiments [PMID 10336855].The crystal structure of this enzyme has been reported [PMID 10543947, 16083857].

Genes (6): MAOA, MAOB, ALDH3A2, COMT, SULT1A3, TOMT
